Neurotransmitter Receptor, Cys loop, Ligand-gated Ion Channel (LIC)
Organism: Homo sapiens
Source: TCDB, family

Members (30):
1. CHRNA1, CHRNA10, CHRNA4, CHRNA7, CHRNA9, CHRNB1, CHRNB2, CHRND, CHRNE, CHRNG, FURIN, GABARAP, GABRA1, GABRA2, GABRA3, GABRA4, GABRA5, GABRB2, GABRB3, GABRG2, GABRR1, GLRA1, GLRA2, GLRA3, GLRB, HTR3A, HTR3B, HTR3D, TMIE, ZACN